EC 1.1.1.319: isoeugenol synthase

Other names: T-anol/isoeugenol synthase 1
Class: Oxidoreductases (EC 1.-.-.-) > Acting on the CH-OH group of donors (EC 1.1.-.-) > With NAD(+) or NADP(+) as acceptor (EC 1.1.1.-)
Reaction catalysed:
- (E)-isoeugenol + acetate + NADP(+) = (E)-coniferyl acetate + NADPH
Rhea reactions: (E)-isoeugenol + acetate + NADP(+) = (E)-coniferyl acetate + NADPH (RHEA:24694); (E)-anol + acetate + NADP(+) = (E)-coumaryl acetate + NADPH (RHEA:36243)
Comments:
- The enzyme acts in the opposite direction.
- In Ocimum basilicum (sweet basil), Clarkia breweri, and Petunia hybrida only isoeugenol is formed.
- However in Pimpinella anisum (anise) only anol is formed in vivo, although the cloned enzyme does produce isoeugenol.
Pathways recorded on its proteins:
- Aromatic compound metabolism; phenylpropanoid biosynthesis (2)

Swiss-Prot proteins (2 in 2 organisms):
- Clarkia breweri (Fairy fans) (Eucharidium breweri): IGS1 (B2WSM8)
- Petunia hybrida (Petunia): IGS1 (Q15GI3)
